5 reactions in ModelSEED biochemistry, ordered through shared intermediates.

1. sesamin hydroxylase (rxn44565): O2 + (+)-sesamin + Donor-H2 <=> H2O + Acceptor + (+)-sesaminol
2. sesaminol 2-O-glucosyltransferase (rxn45792): UDP-glucose + (+)-sesaminol => UDP + H+ + (+)-sesaminol 2-O-beta-D-glucoside. dG'0 -18.4 +/- 0.5 kcal/mol (eQuilibrator)
3. unnamed reaction (rxn47697): UDP-glucose + (+)-sesaminol 2-O-beta-D-glucoside <=> UDP + H+ + (+)-sesaminol 2-O-beta-D-gentiobioside. dG'0 -3.0 +/- 0.6 kcal/mol (eQuilibrator)
4. unnamed reaction (rxn41579): UDP-glucose + (+)-sesaminol 2-O-beta-D-gentiobioside <=> UDP + H+ + (+)-sesaminol 2-O-beta-D-gentiotrioside. dG'0 -3.0 +/- 0.6 kcal/mol (eQuilibrator)
5. sesaminol 2-O-gentiobioside 1,2-glucosyltransferase (rxn47887): UDP-glucose + (+)-sesaminol 2-O-beta-D-gentiobioside <=> UDP + H+ + (+)-sesaminol 2-O-beta-D-glucosyl (1->2)-O-[beta-D-glucosyl (1->6)]-beta-D-glucoside. dG'0 -1.4 +/- 0.6 kcal/mol (eQuilibrator)

The MetaCyc pathway above is sesaminol glucoside biosynthesis.
Classes: Lignan Biosynthesis; Phenylpropanoid Derivative Biosynthesis; Secondary Metabolite Biosynthesis